EC 3.1.7.11, geranyl diphosphate diphosphatase (SABIO-RK enzyme)
Other names: geraniol synthase; geranyl-diphosphate diphosphohydrolase; geranyl pyrophosphate pyrophosphatase; GES; CtGES
Class: Hydrolases > Acting on ester bonds > Diphosphoric monoester hydrolases

Reactions measured:
- H2O + Geranyl diphosphate <-> Diphosphate + Geraniol